MNXR204327: reaction in the MetaNetX namespace

Reaction: 5R-HETE (MNXM488526) [side 1] = 5R-HETE (MNXM488526) [side 2]
Mass and charge balanced. Transport between compartments.
Compounds:
- 5R-HETE (MNXM488526; chebi:165284), C20H32O3, charge 0, SMILES CCCCC/C=C\C/C=C\C/C=C\C=C\[C@H](O)CCCC(=O)O

The same reaction in each source database:
- VMH C04805td: 5(S)-HETE [cytosol] => 5(S)-HETE [extracellular]
- VMH HMR_0966: 5(S)-HETE [cytosol] => 5(S)-HETE [endoplasmic reticulum]
